Regulator: ZIC3 (Zic family zinc finger 3)
Species: Homo sapiens
Database: CollecTRI2
Regulator class: DNA-binding transcription factor
Content: signed links from curated resources and from text mining of abstracts (ExTRI2); counts in brackets are statements of an increase or a decrease

Activated targets (10):
- BCL2 (BCL2 apoptosis regulator): ExTRI2; PMID 38091851
- FOS (Fos proto-oncogene, AP-1 transcription factor subunit): ExTRI2; PMID 35618015
- FOXD3 (forkhead box D3): ExTRI2; PMID 34638777
- NANOG (Nanog homeobox): ExTRI2, NTNU Curated (9 up, 0 down); PMID 20872845, 23421367, 17267691
- NKX2-5 (NK2 homeobox 5): ExTRI2; PMID 17468179
- SHH (sonic hedgehog signaling molecule): ExTRI2; PMID 22234993
- TBX3 (T-box transcription factor 3): ExTRI2; PMID 23421367
- TBX5 (T-box transcription factor 5): ExTRI2; PMID 23999067, 17468179
- TSHB (thyroid stimulating hormone subunit beta): ExTRI2; PMID 18420739
- WNT3 (Wnt family member 3): ExTRI2; PMID 35302162

Repressed targets (4):
- IL1B (interleukin 1 beta): ExTRI2; PMID 36639942
- NODAL (nodal growth differentiation factor): ExTRI2 (1 up, 1 down); PMID 16496285, 11959836
- NPPA (natriuretic peptide A): ExTRI2, GEREDB, NTNU Curated (5 up, 1 down); PMID 17468179, 23999067
- NRGN (neurogranin): ExTRI2; PMID 18420739

Targets with no sign in the literature, given a positive sign by the database's default rules (7):
- ACTA1 (actin alpha 1, skeletal muscle): NTNU Curated; PMID 17468179
- PAX5 (paired box 5): ExTRI2; PMID 22544702
- HESX1 (HESX homeobox 1): TRRUST; PMID 17468179
- PMEPA1 (prostate transmembrane protein, androgen induced 1): ExTRI2; PMID 35302162
- PITX2 (paired like homeodomain 2): ExTRI2; PMID 11959836
- RAC1 (Rac family small GTPase 1): ExTRI2; PMID 34274973
- GLI3 (GLI family zinc finger 3): ExTRI2; PMID 22234993
